# Peroxisomal receptor export module complex
Organism: Homo sapiens
Complex Portal accession: CPX-8808

Processive protein translocase that mediates the ATP-dependent relocation and recycling of the peroxisomal targeting signal import receptor PEX5 (P50542) from the peroxisomal membrane to the cytosol, where it is then available for another round of protein import. The PEX1-PEX6 heterohexamer acts as an AAA-ATPase that threads monoubiquitinated PEX5 through its central pore.

Properties: PEX1-PEX6 form a hetero-hexameric ring with alternating PEX1 and PEX6 subunits and a large central pore. The PEX1-PEX6 heterohexamer is recruited to the peroxisomal membrane via a nucleotide-dependent interaction of PEX6 with the cytosolic domain of the tail-anchored membrane protein PEX26. Both PEX1 and PEX6 have two N-terminal domains and two ATPase domains. The ATPase domains hexamerize into two stacked ATPase rings around a central pore. Each ATPase domain consists of two subdomains: a beta-alpha-beta sandwich and an alpha-helical bundle, called the large and small subdomains, respectively. In the assembled hexamer, both subdomains contact, and move with, the large subdomain of the clockwise neighboring subunit. ATP binds at the interface between the large and small subdomains and the large subdomain of a neighboring subunit. To bind substrates in the central pore, each large subdomain extends a pore loop containing an aromatic hydrophobic dipeptide motif that contacts the substrate backbone.

Gene Ontology: ATPase complex (GO:1904949); ATP hydrolysis activity (GO:0016887); protein import into peroxisome matrix, receptor recycling (GO:0016562); peroxisomal membrane (GO:0005778)

Components:
1. PEX1 (Peroxisomal ATPase PEX1, UniProt O43933), 3 copies
2. PEX6 (Peroxisomal ATPase PEX6, UniProt Q13608), 3 copies
3. PEX26 (Peroxisome assembly protein 26, UniProt Q7Z412)

Reactome: R-HSA-9033100
Evidence: physical interaction evidence used in manual assertion (ECO:0000353); intact:EBI-980993
References: PMID 35805150, PMID 16854980